Pathway figure: An ID2-dependent mechanism for VHL inactivation in cancer
Paper: An ID2-dependent mechanism for VHL inactivation in cancer. Sang Bae Lee, et al. Nature. 2016 Jan 14;529(7585):172-177. PMC5384647, F10
Text mining of the figure suggests these Homo sapiens genes: ID2, CUL2, VHL

Caption: In cellular contexts that favor HIFα protein instability (normal oxygen levels, but also low ID2 expression and high DYRK1 expression) prolyl hydroxylases (PHD1) is active and positively regulates DYRK1 kinases. Active, tyrosine phosphorylated DYRK1 kinases keep ID2 under functional constraint by phosphorylation of Thr-27. The VCB-Cul2 ubiquitin ligase complex efficiently ubiquitylates HIFα (left). With decreasing oxygenation and PHD1 inactivation but also in the presence of downregulation of DYRK1, elevated expression of ID2, or ID2-T27A mutation, the un-phosphorylated/un-phosphorylatable pool of ID2 exerts an inhibitory function towards the VCB-Cul2 complex by binding directly VHL and Elongin C proteins and displacing Cul2. This results in HIFα accumulation (right). The transcriptional activation of the ID2 gene, a HIFα target, by HIF2α generates a feed-forward ID2-HIF2α loop that amplifies the effects.
